# Pimilprost (JAN/INN)
KEGG drug D01188

Properties:
  Formula: C23H40O5
  Exact mass: 396.2876
  Mol weight: 396.56

Efficacy:
  Anti-ulcerative (skin), Platelet aggregation inhibitor, Prostaglandin I2 receptor agonist

Targets:
  PTGIR

Pathways of the targets:
  Neuroactive ligand-receptor interaction (hsa04080)
  Vascular smooth muscle contraction (hsa04270)
  Platelet activation (hsa04611)

Class:
  Hormonal agent
  DG01961  Prostaglandin derivative
  DG01810  Prostacycline derivative

Classification:
  Drug groups > Hormonal agent > DG01961  Prostaglandin derivative > DG01810  Prostacycline derivative
  Target-based classification of drugs > G Protein-coupled receptors > Rhodopsin family > Prostacyclin > PTGIR

Comment:
  Prostacycline derivative

Cross-references:
  CAS: 139403-31-9
  PubChem: 7848251
  LigandBox: D01188
  NIKKAJI: J561.793F
